Caption: Four-compartment metabolic model compromising the blood, glutamatergic neurons, GABAergic neurons and astroglia. Glucose enters the brain with the aid of glucose transporter in the blood-brain barrier. In the glycolytic pathway, glucose is broken down into two pyruvate molecules which enter the tricarboxylic acid (TCA) cycle. Acetate only enters the astroglial compartment and enters the TCA cycle via acetyl-CoA. One of the TCA cycle intermediates, 2-oxoglutarate, is in rapid exchange with a large glutamate pool that can be observed with NMR. The TCA cycle flux can be obtained from the glutamate turnover and is denoted VTCA. Due to compartmental localization of specific enzymes, the fate of glutamate differs in each of the three cellular compartments. In glutamatergic neurons, glutamate acts as an excitatory neurotransmitter and is released into the synaptic cleft in response to an action potential. Following interaction with post-synaptic receptors, the glutamate is taken up by the astroglia and converted to glutamine. Glutamine is ultimately transported back to the glutamatergic neuron, where it is converted back to glutamate, thereby completing the so-called glutamate-glutamine neurotransmitter cycle. The flux through this cycle, Vcycle, Glu/Gln, can be obtained by following the glutamine turnover. In the GABAergic neuron, the glutamate is first converted to GABA which is the primary inhibitory neurotransmitter. Similar to the glutamatergic neuron, a GABA-glutamine neurotransmitter exists between GABAergic neurons and astroglia. A metabolic pathway specific to astroglia is the carboxylation of pyruvate catalyzed by the astroglia-specific enzyme pyruvate carboxylase. Note that the letter size roughly corresponds to the metabolic pool size of the corresponding metabolite (e.g. a large glutamine pool resides in astroglia). Metabolite abbreviations are given for: Ace, acetate; GABA, γ-aminobutyric acid; Glc, glucose; Gln, glutamine; Glu, glutamate
Paper: State-of-the-Art Direct 13C and Indirect 1H-[13C] NMR Spectroscopy In Vivo. Robin A. de Graaf, et al. NMR Biomed. ;24(8):958-972. PMC3694136, F3
Pathway figure: Four-compartment metabolic model compromising the blood, glutamatergic neurons, GABAergic neurons and astroglia
